Metabolic pathway of thioridazine in man
Thioridazine: resurrection as an antimicrobial agent?. H K R Thanacoody. Br J Clin Pharmacol. 2007 Nov;64(5):566-574. PMC2203271, F1

Automatic matches of the figure's words to Homo sapiens gene names (unchecked): CYP2D6, CYP3A4
